Pathway showing GABA synthesis from putrescine
GABA as a rising gliotransmitter. Bo-Eun Yoon, et al. Front Neural Circuits. 2014;8:141. PMC4269106, F2

Pathway showing GABA synthesis from putrescine. Astrocytes synthesize GABA from putrescine via monoamine oxidation. PAT: putrescine acetyltransferase; MAOB: monoamine oxidase B; ALDH2: aldehyde dehydrogenase 2.

Text mining of the figure suggests these Mus musculus genes: Pat, Maob, Aldh2
